# ydjC

Organism: Bacillus subtilis 168
Source: DBTBS 4.1

Genes
Genes Synonyms Direction Genome position Function COG ID
ydjC
+ 664319..664669

 

Operon evidence: Genome analysis; downstream gene is on the opposite strand
Reference: Genbank AB007637

Promoters

No Data

Terminator

Terminator sequence Absolute position Position from stop codon Free energy [kcal/mol] Downstream of
CGAAAGGCCAACTGCGACTTCAGTTGGCCTTTCCTATTTATAAT
     >>>>>>>>>      <<<<<<<<<
664700..664723
31..54
-16.4
ydjC
